Relations of Homo sapiens UPK3BL2 in Comparative Toxicogenomics Database, through Pathway Commons

UPK3BL2 is affected by bisphenol A [PMID 33670352]; diuron [PMID 35967413].